PEX19 (Homo sapiens): relations recorded in Comparative Toxicogenomics Database
Gene-to-gene relations here were derived automatically, often by joining two papers through a shared chemical. They need not mean that one gene acts on the other.

PEX19 controls expression of CDKN2A [PMID 17389721].
PEX19 has its expression controlled by NOG [PMID 27188386]; PPARA [PMID 19710929].
PEX19 is affected by 4,4'-sulfonyldiphenol [PMID 34186270]; 5-aza-2'-deoxycytidine [PMID 19194470]; Arsenic [PMID 25304211]; Bisphenol B [PMID 34186270]; CGP 52608 [PMID 28238834]; FR900359 [PMID 37730182]; Lactic Acid [PMID 30851411]; acrylamide [PMID 32763439]; aristolochic acid A [PMID 33212167]; benzo[a]pyrene [PMID 27901495]; bisphenol A [PMID 37567409]; copper(II) sulfate [PMID 19549813]; coumarin [PMID 35688186]; cyclosporin A [PMID 20106945, 25562108]; diallyl trisulfide [PMID 34995734]; dorsomorphin [PMID 27188386]; isotretinoin [PMID 20436886]; ivermectin [PMID 32959892]; pirinixic acid [PMID 19710929]; quercetin [PMID 35688186]; toluene [PMID 28245982]; trichostatin A [PMID 24935251]; valproic acid [PMID 23179753, 25979313, 26272509, 27188386].
PEX19 is in a complex with RORA.